A compound

## Properties
  Formula: C22H18O6
  Exact mass: 378.1103
  Mol weight: 378.37

## Classification
  Lipids > PK  Polyketides > PK12 Flavonoids > PK1206 Rotenoid flavonoids
  Phytochemical compounds > Flavonoids > Isoflavonoids > Rotenones

The compound described above: Millettone
KEGG compound C10506

## Cross-references
  CAS: 50376-38-0
  PubChem: 12689
  ChEBI: 6937
  LIPIDMAPS: LMPK12060020
  KNApSAcK: C00002550
  J-GLOBAL: J10.322E
